MNXR168683: phycobiliprotein cysteine-84 phycobilin lyase

Reaction: apo-L-cysteinyl(84)-[phycoerythrocyanin beta-subunit] (MNXM1090264) + (2R,3E)-phycocyanobilin (MNXM1371522) = phycocyanobilin-L-cysteinyl(84)-[phycoerythrocyanin beta-subunit] (MNXM1090270)
Not balanced or not checked.
Compounds:
- apo-L-cysteinyl(84)-[phycoerythrocyanin beta-subunit] (MNXM1090264; rheaG:11231)
- (2R,3E)-phycocyanobilin (MNXM1371522; chebi:85275), C33H36N4O6, charge -2, SMILES C/C=C1C(=C/C2=N/C(=C\C3=C(CCC(=O)[O-])C(C)=C(/C=C4\NC(=O)C(CC)=C4C)N3)C(CCC(=O)[O-])=C2C)/NC(=O)[C@@H]/1C
- phycocyanobilin-L-cysteinyl(84)-[phycoerythrocyanin beta-subunit] (MNXM1090270; rheaG:11239)
EC numbers: 4.4.1.29 (phycobiliprotein cysteine-84 phycobilin lyase)

The same reaction in each source database:
- Rhea 45492: phycocyanobilin-L-cysteinyl(84)-[phycoerythrocyanin beta-subunit] = apo-L-cysteinyl(84)-[phycoerythrocyanin beta-subunit] + (2R,3E)-phycocyanobilin
